Pathway figure: NlpE is a multipurpose sensor for lipoprotein biogenesis, disulfide bond formation, and surface adhesion
Paper: Emerging Roles for NlpE as a Sensor for Lipoprotein Maturation and Transport to the Outer Membrane in Escherichia coli. Brent W. Simpson, et al. mBio. 2019 May-Jun;10(3):e01302-19. PMC6593411, F1

Caption: NlpE is a multipurpose sensor for lipoprotein biogenesis, disulfide bond formation, and surface adhesion. (Left) Biogenesis of the outer membrane (OM) lipoprotein NlpE (blue) begins with transport across the inner membrane (IM) by the SecYEG complex. The prolipoprotein, pro-NlpE, is then processed in an ordered manner by Lgt, which transfers a diacylglycerol to the +1 Cys residue, LspA, which cleaves off the signal peptidase, and Lnt, which transfers an acyl-chain to the amino terminus of +1 Cys. NlpE is finally transported to the OM by LolABCDE or by a second LolCDE alternative pathway. NlpE contains two Cys residues in the N-terminal domain (labeled “NT”; Cys not shown) and two Cys residues in the C-terminal domain (labeled “CT”; sulfurs of Cys residues shown) that form a disulfide bonded pair within each domain catalyzed by DsbA. DsbA-mediated disulfide bond formation is shown at the OM for simplicity but can occur at any step of NlpE biogenesis. Compounds that inhibit NlpE biogenesis are shown in red: copper (Cu) modifies the thiol of the +1 Cys, preventing Lgt catalysis; globomycin (Glb) inhibits signal peptidase LspA; compound 2 (Cpd2) inhibits transport to the OM; and reactive oxygen species (ROS) can modify Cys residues, preventing disulfide bond formation (ROS-modified Cys residues are shown as bonding to red circles). (Right) Trapping of NlpE at the IM, such as when lipoprotein biogenesis is inhibited by Cu and Cpd2, leads to activation of the CpxAR two-component system. Activation of sensor kinase CpxA leads to phosphorylation of the response regulator, CpxR. Phosphorylated CpxR in turn regulates the Cpx regulon. CpxA activation by IM-localized NlpE occurs through the NT domain. The CT domain of NlpE can activate CpxA either in response to the oxidation state of the CT Cys residues or when adhesion of the cell to hydrophobic surfaces causes conformational changes in NlpE.
